Utilization of fatty acids

Organism: Bacillus subtilis 168
Source: SubtiWiki functional category

Parent categories: Metabolism > Lipid metabolism > Utilization of lipids

Genes and their functions:
- acdA (BSU_37170): fatty acid degradation
   product: acyl-CoA dehydrogenase
   reaction: A + 2,3-saturated acyl-CoA => 2,3-dehydroacyl-CoA + AH2 (according to UniProt)
   cofactors: FAD (according to UniProt)
- acsA (BSU_29680): utilization of acetate, fatty acids
   product: acetyl-CoA synthetase)
   EC: 6.2.1.1
   reaction: acetate + ATP + CoA => acetyl-CoA + AMP + diphosphate (according to UniProt)
   modification: acetylated on Lys-549 by acuA, this results in inactivation [PMID 40089509, 18487328], deacetylated by srtN and acuC, this activates acsA [PMID 19136592]
- acuA (BSU_29690): control of acsA and menE activity
   product: Gcn5-related N-acetyltransferase
   reaction: acetylates (and thereby inactivates) acsA on Lys-549 and menE on Lys-471 [PMID 40089509, 18487328, 19136592, 39422507]
- acuC (BSU_29710): control of acsA activity
   product: acsA deacetylase
   reaction: deacetylates (and thereby activates) acsA (together with srtN) [PMID 19136592]
- etfA (BSU_28520): fatty acid degradation, calcium carbonate biomineralization
   product: electron transfer flavoprotein (alpha subunit)
   cofactors: FAD (according to UniProt)
- etfB (BSU_28530): fatty acid degradation
   product: electron transfer flavoprotein (beta subunit)
   cofactors: FAD (according to UniProt)
- fadA (BSU_32830): fatty acid degradation
   product: acetyl-CoA C-acyltransferase
   EC: 2.3.1.16
   reaction: acetyl-CoA + acyl-CoA => 3-oxoacyl-CoA + CoA (according to UniProt)
- fadB (BSU_28540): fatty acid degradation
   product: 3-hydroxyacyl-CoA dehydratase
   EC: 4.2.1.17
   reaction: (3S)-hydroxyacyl-CoA => (2E)-enoyl-CoA + H2O (according to UniProt); 4-saturated-(3S)-hydroxyacyl-CoA => (3E)-enoyl-CoA + H2O (according to UniProt)
   modification: phosphorylated on Arg-230 [PMID 22517742]
- fadE (BSU_32820): fatty acid degradation
   product: acyl-CoA dehydrogenase
   reaction: A + 2,3-saturated acyl-CoA => 2,3-dehydroacyl-CoA + AH2 (according to UniProt)
   cofactors: FAD (according to UniProt)
   localization: cell membrane [PMID 18763711]
- fadF (BSU_37180): fatty acid degradation
   cofactors: 2 4Fe-4S clusters [PMID 29292548]
   localization: cell membrane (according to UniProt)
- fadG (BSU_14071): fatty acid degradation
- fadH (BSU_14060): fatty acid degradation
   product: 2,4-dienoyl-CoA reductase
   EC: 1.3.1.34
   reaction: 4,5-saturated-(2E)-enoyl-CoA + NADP+ => (2E,4E)-dienoyl-CoA + H+ + NADPH (according to UniProt)
- fadM (BSU_32850): fatty acid degradation
   reaction: quinone + L-proline => (S)-1-pyrroline-5-carboxylate + quinol + H+ (according to UniProt)
   cofactors: FAD (according to UniProt)
- fadN (BSU_32840): fatty acid degradation
   product: 3-hydroxyacyl-CoA dehydrogenase (acetoacetyl-CoA)
   EC: 1.1.1.35
   reaction: (3S)-hydroxyacyl-CoA + NAD+ => 3-oxoacyl-CoA + H+ + NADH (according to UniProt)
   cofactors: FMN or FAD [PMID 21635694]
- fadR (BSU_28550): regulation of fatty acid degradation
   product: transcriptional repressor
   effectors: long chain fatty acids act as inducers that release FadR from its operator sites [PMID 24356978]
- lcfA (BSU_28560): fatty acid degradation
   product: long chain acyl-CoA synthetase
   EC: 6.2.1.3
   reaction: long-chain fatty acid + ATP + CoA => long-chain fatty acyl-CoA + AMP + diphosphate (according to UniProt); activates 3-hydroxy fatty acids for surfactin biosynthesis [PMID 20797616]
   localization: cytoplasm (according to Swiss-Prot)
- lcfB (BSU_10270): fatty acid degradation
   product: long-chain fatty-acid-CoA ligase
   EC: 6.2.1.3
   reaction: long-chain fatty acid + ATP + CoA => long-chain fatty acyl-CoA + AMP + diphosphate (according to UniProt); activates 3-hydroxy fatty acids for surfactin biosynthesis [PMID 20797616]
- scoA (BSU_38990): 3-hydroxybutyrate utilization
   product: succinyl CoA:3-oxoacid CoA-transferase (subunit A)
   EC: 2.8.3.5
   reaction: 3-oxo acid + succinyl-CoA => 3-oxoacyl-CoA + succinate (according to UniProt)
- scoB (BSU_38980): 3-hydroxybutyrate utilization
   product: succinyl CoA:3-oxoacid CoA-transferase (subunit B)
   EC: 2.8.3.5
   reaction: 3-oxo acid + succinyl-CoA => 3-oxoacyl-CoA + succinate (according to UniProt)
